Type: synthetic organic

Targets:
OX1 receptor [HCRTR1] (antagonist, selective; pKi 9.1; human; PMID 32669442)
OX2 receptor [HCRTR2] (antagonist; pKi 7.3; human; PMID 32669442)

Ligand: JH112